RHEA:79775: a ganglioside GD1a (d18:1(4E)) + acetyl-CoA = a ganglioside Ac-O-7-GD1a (d18:1(4E)) + CoA

Left side:
- a ganglioside GD1a (d18:1(4E)) [α-N-acetylneuraminosyl-(2→3)-β-D-galactosyl-(1→3)-N-acetyl-β-D-galactosaminyl-(1→4)-[α-N-acetylneuraminosyl-(2→3)]-β-D-galactosyl-(1→4)-β-D-glucosyl-(1↔1')-N-acylsphingosine(2−)]: CHEBI:78445; formula C67H111N4O39R, charge -2; SMILES *C(=O)N[C@@H](CO[C@@H]1O[C@H](CO)[C@@H](O[C@@H]2O[C@H](CO)[C@H](O[C@@H]3O[C@H](CO)[C@H](O)[C@H](O[C@@H]4O[C@H](CO)[C@H](O)[C@H](O[C@]5(C(=O)[O-])C[C@H](O)[C@@H](NC(C)=O)[C@H]([C@H](O)[C@H](O)CO)O5)[C@H]4O)[C@H]3NC(C)=O)[C@H](O[C@]3(C(=O)[O-])C[C@H](O)[C@@H](NC(C)=O)[C@H]([C@H](O)[C@H](O)CO)O3)[C@H]2O)[C@H](O)[C@H]1O)[C@H](O)/C=C/CCCCCCCCCCCCC
- acetyl-CoA [acetyl-CoA(4−)]: CHEBI:57288; formula C23H34N7O17P3S, charge -4; SMILES CC(=O)SCCNC(=O)CCNC(=O)[C@H](O)C(C)(C)COP(=O)([O-])OP(=O)([O-])OC[C@H]1O[C@@H](n2cnc3c(N)ncnc32)[C@H](O)[C@@H]1OP(=O)([O-])[O-]
Right side:
- a ganglioside Ac-O-7-GD1a (d18:1(4E)) [α-N-acetyl-7-O-acetylneuraminosyl-(2→3)-β-D-galactosyl-(1→3)-N-acetyl-β-D-galactosaminyl-(1→4)-[N-acetyl-α-neuraminosyl-(2→3)]-β-D-galactosyl-(1→4)-β-D-glucosyl-(1↔1')-ceramide(d18:1(4E))(2−)]: CHEBI:230541; formula C69H113N4O40R, charge -2; SMILES *C(=O)N[C@@H](CO[C@@H]1O[C@H](CO)[C@@H](O[C@@H]2O[C@H](CO)[C@H](O[C@@H]3O[C@H](CO)[C@H](O)[C@H](O[C@@H]4O[C@H](CO)[C@H](O)[C@H](O[C@]5(C(=O)[O-])C[C@H](O)[C@@H](NC(C)=O)[C@H]([C@H](OC(C)=O)[C@H](O)CO)O5)[C@H]4O)[C@H]3NC(C)=O)[C@H](O[C@]3(C(=O)[O-])C[C@H](O)[C@@H](NC(C)=O)[C@H]([C@H](O)[C@H](O)CO)O3)[C@H]2O)[C@H](O)[C@H]1O)[C@H](O)/C=C/CCCCCCCCCCCCC
- CoA [coenzyme A(4−)]: CHEBI:57287; formula C21H32N7O16P3S, charge -4; SMILES CC(C)(COP(=O)([O-])OP(=O)([O-])OC[C@H]1O[C@@H](n2cnc3c(N)ncnc32)[C@H](O)[C@@H]1OP(=O)([O-])[O-])[C@@H](O)C(=O)NCCC(=O)NCCS
Reaction SMILES (left to right): *C(=O)N[C@@H](CO[C@@H]1O[C@H](CO)[C@@H](O[C@@H]2O[C@H](CO)[C@H](O[C@@H]3O[C@H](CO)[C@H](O)[C@H](O[C@@H]4O[C@H](CO)[C@H](O)[C@H](O[C@]5(C(=O)[O-])C[C@H](O)[C@@H](NC(C)=O)[C@]([H])([C@H](O)[C@H](O)CO)O5)[C@H]4O)[C@H]3NC(C)=O)[C@H](O[C@]3(C(=O)[O-])C[C@H](O)[C@@H](NC(C)=O)[C@]([H])([C@H](O)[C@H](O)CO)O3)[C@H]2O)[C@H](O)[C@H]1O)[C@H](O)/C=C/CCCCCCCCCCCCC.CC(=O)SCCNC(=O)CCNC(=O)[C@H](O)C(C)(C)COP(=O)([O-])OP(=O)([O-])OC[C@H]1O[C@@H](N2C=NC3=C2N=CN=C3N)[C@H](O)[C@@H]1OP(=O)([O-])[O-]>>*C(=O)N[C@@H](CO[C@@H]1O[C@H](CO)[C@@H](O[C@@H]2O[C@H](CO)[C@H](O[C@@H]3O[C@H](CO)[C@H](O)[C@H](O[C@@H]4O[C@H](CO)[C@H](O)[C@H](O[C@]5(C(=O)[O-])C[C@H](O)[C@@H](NC(C)=O)[C@]([H])([C@H](OC(C)=O)[C@H](O)CO)O5)[C@H]4O)[C@H]3NC(C)=O)[C@H](O[C@]3(C(=O)[O-])C[C@H](O)[C@@H](NC(C)=O)[C@]([H])([C@H](O)[C@H](O)CO)O3)[C@H]2O)[C@H](O)[C@H]1O)[C@H](O)/C=C/CCCCCCCCCCCCC.CC(C)(COP(=O)([O-])OP(=O)([O-])OC[C@H]1O[C@@H](N2C=NC3=C2N=CN=C3N)[C@H](O)[C@@H]1OP(=O)([O-])[O-])[C@@H](O)C(=O)NCCC(=O)NCCS
Status: preliminary, chemically balanced.
Comment: child reaction of RHEA:79771, where the sphingoid base is represented by sphingosine (d18:1(4E)) which is the most prevalent sphingoid base in human
Specific form of: a ganglioside GD1a + acetyl-CoA = a ganglioside Ac-O-7-GD1a + CoA (RHEA:79771)

Literature: PMID:23226505
